Organism: Rickettsia rickettsii (strain Sheila Smith)

Member: Cysteine desulfurase IscS, gene iscS (A1G_04125), UniProt A8GSG4, EC 2.8.1.7
  (sulfur carrier)-H + L-cysteine = (sulfur carrier)-SH + L-alanine [RHEA:43892]
  Cofactors: pyridoxal 5'-phosphate
  Location: Cytoplasm
  Function: Master enzyme that delivers sulfur to a number of partners involved in Fe-S cluster assembly, tRNA modification or cofactor biosynthesis. Catalyzes the removal of elemental sulfur atoms from cysteine to produce alanine. Functions as a sulfur delivery protein for Fe-S cluster synthesis onto IscU, an Fe-S scaffold assembly protein, as well as other S acceptor proteins.
  Evidence for the pathway: by sequence model

Pathway: iron-sulfur cluster biosynthesis (cofactor biosynthesis) in Rickettsia rickettsii (strain Sheila Smith).
